A KEGG ortholog group

Reactions catalysed:
dCTP + 2 H2O <=> dUMP + Diphosphate + Ammonia (R07307)

Pathways:
Pyrimidine metabolism (map00240)
Metabolic pathways (map01100)
Nucleotide metabolism (map01232)

Functional classification:
Enzymes > 3. Hydrolases > 3.5  Acting on carbon-nitrogen bonds, other than peptide bonds > 3.5.4  In cyclic amidines > 3.5.4.30  this ortholog

Name of this ortholog: dCTP deaminase (dUMP-forming)
KEGG ortholog K09887
Symbol: dcd
EC: 3.5.4.30

Cross-references:
COG: COG0717
GO: 0033973

References:
Li H et al. The Methanococcus jannaschii dCTP deaminase is a bifunctional deaminase and diphosphatase. J Biol Chem 278:11100-6 (2003) doi:10.1074/jbc.M212460200
